EC 5.4.99.7: Lanosterol synthase (BRENDA) (part 6 of 6)
Reaction: (3S)-2,3-epoxy-2,3-dihydrosqualene = lanosterol

Purification:
- His-Bind resin column chromatography and ammonium sulfate precipitation; Pneumocystis carinii [Joffrion 2010]
- liver microsome preparation; Sus scrofa [Hoshino 2012]
- partial; Sus scrofa, Saccharomyces cerevisiae [Yamamoto 1969, Duriatti 1988, Hoshino 1991, Balliano 1992]

Application:
- drug development (results identify a particularly promising new family of OSC inhibitors, for the development of novel antiparasitic agents); Saccharomyces cerevisiae, Trypanosoma cruzi, Pneumocystis carinii [Oliaro-Bosso 2004]
- drug development (the enzyme represents a novel target for treatment of hypercholesterolemia and atherosclerosis); Homo sapiens, Sus scrofa [Huff 2005]
- drug development (the enzyme represents a target for the discovery of novel anticholesteraemic drugs); Homo sapiens [Thoma 2004]
- medicine (S23515 can exert hypolipidemic effects in addition to its hypotensive activities); Homo sapiens, Rattus norvegicus, Macaca fascicularis [Venteclef 2005]
- medicine (since the Shumiya cataract rat model represents a new example of hereditary cholesterol deficiency-associated cataracts, it should be useful in the development of therapeutic and/or preventive measures for cataracts); Rattus norvegicus [Mori 2006]
- medicine (target for the development of new hypocjolesterolemic drugs); Homo sapiens [Ruf 2004]
- nutrition (since lanosterol synthase is located in the middle stage of the biosynthetic pathway of cholesterol in mammals, it may be important to know the acyl composition of digalactosyl diacylglycerol in vegetables for evaluating the efficacy of them against hypercholesterolemia); Homo sapiens [Tanaka 2005]
- synthesis (engineering ERG7 for producing biological active agents is promising); Saccharomyces cerevisiae [Chang 2012]

Names used:
- 2,3 oxidosqualene:lanosterol cyclase; Metazoa [Seiki 2009]
- 2,3-Oxidosqualene cyclase; Homo sapiens, Mus musculus, Rattus norvegicus [Dehmlow 2003, Fouchet 2008, Dang 2009]
- 2,3-oxidosqualene cyclase-lanosterol synthase; Homo sapiens, Rattus norvegicus [Brown 1999]
- 2,3-oxidosqualene:lanosterol cyclase; Homo sapiens [Fouchet 2008, Duniec-Dmuchowski 2009]
- AtLAS; Arabidopsis thaliana [Kumar 2017]
- ERG7; Saccharomyces cerevisiae, Aspergillus fumigatus [Wu 2004b, Wu 2006a, Wu 2008a, Wu 2008b, Wu 2008c, Taramino 2010a, Wu 2010, Kimura 2010, Wu 2011, Chang 2012, Chang 2013, Liu 2012]
- Erg7p; Saccharomyces cerevisiae, Pneumocystis carinii, Homo sapiens [Teske 2008, Taramino 2010a, Joffrion 2010, Taramino 2010b]
- hOSC; Homo sapiens [Dehmlow 2003]
- lanosterol synthase; Homo sapiens, Saccharomyces cerevisiae, Rattus norvegicus, Pneumocystis carinii [Sakano 2005, Tanaka 2005, Oliaro-Bosso 2005, Mori 2006, Thoma 2004, Lodeiro 2006, Joffrion 2010]
- LAS; Arabidopsis thaliana, Ganoderma lucidum, Solanum tuberosum [Ohyama 2009, Shang 2010, Kumar 2017]
- LAS1; Arabidopsis thaliana [Suzuki 2006, Kumar 2017]
- Lss; Rattus norvegicus [Kang 2017]
- OSC; Bos taurus, Homo sapiens, Rattus norvegicus, Macaca fascicularis, Saccharomyces cerevisiae, Trypanosoma cruzi, Pneumocystis carinii, Sus scrofa, Mus musculus, Ganoderma lucidum [Wu 2004a, Brown 2000, Venteclef 2005, Sakano 2005, Oliaro-Bosso 2005, Oliaro-Bosso 2004, Thoma 2004, Huff 2005, Fouchet 2008, Dang 2009, Wu 2008b, Wu 2008c, Taramino 2010a, Duniec-Dmuchowski 2009, Wu 2010, Taramino 2010b, Shang 2010, Wu 2011, Chang 2012, Tian 2012, Liu 2012]
- OSLC; Aspergillus fumigatus [Kimura 2010]
- Oxidosqualene cyclase; Saccharomyces cerevisiae, Trypanosoma cruzi, Pneumocystis carinii, Homo sapiens, Metazoa, Ganoderma lucidum [Oliaro-Bosso 2005, Oliaro-Bosso 2004, Thoma 2004, Seiki 2009, Taramino 2010a, Taramino 2010b, Shang 2010]
- oxidosqualene cyclase/lanosterol synthase; Saccharomyces cerevisiae [Teske 2008]
- Oxidosqualene-lanosterol cyclase; Bos taurus, Saccharomyces cerevisiae, Homo sapiens [Wu 2004a, Wu 2004b, Wu 2008a, Wu 2008b, Wu 2008c, Wu 2010, Wu 2011, Chang 2012, Tian 2012, Chang 2013, Liu 2012]
- oxidosqualene:lanosterol cyclase; Homo sapiens, Rattus norvegicus, Macaca fascicularis, Sus scrofa, Aspergillus fumigatus [Venteclef 2005, Huff 2005, Kimura 2010]
- SceOSC; Saccharomyces cerevisiae [Oliaro-Bosso 2005]
- tuber-specific StLAS-like; Solanum tuberosum [Kumar 2017]

References:
[Yamamoto 1969] Yamamoto, S.; Lin, K.; Bloch, K. Some properties of the microsomal 2,3-oxidosqualene sterol cyclase (1969), Proc. Natl. Acad. Sci. USA, 63, 110-117.
[Duriatti 1988] Duriatti, A.; Schuber, F. Partial purification of 2,3-oxidosqualene-lanosterol cyclase from hog-liver. Evidence for functional thiol residue (1988), Biochem. Biophys. Res. Commun., 151, 1378-1385.
[Hoshino 1991] Hoshino, T.; Williams, H.J.; Chung, Y.; Ian Scott, A. Partial purification and characterization of oxidosqualene-lanosterol cyclase from baker's yeast (1991), Tetrahedron, 47, 5925-5932.
[Balliano 1992] Balliano, G.; Viola, F.; Ceruti, M.; Cattel, L. Characterization and partial purification of squalene-2,3-oxide cyclase from Saccharomyces cerevisiae (1992), Arch. Biochem. Biophys., 293, 122-129.
[Wu 2004a] Wu, T.K.; Huang, C.Y.; Ko, C.Y.; Chang, C.H.; Chen, Y.J.; Liao, H.K. Purification, tandem mass characterization, and inhibition studies of oxidosqualene-lanosterol cyclase enzyme from bovine liver (2004), Arch. Biochem. Biophys., 421, 42-53.
[Ruf 2004] Ruf, A.; Muller, F.; D'Arcy, B.; Stihle, M.; Kusznir, E.; Handschin, C.; Morand, O.H.; Thoma, R. The monotopic membrane protein human oxidosqualene cyclase is active as monomer (2004), Biochem. Biophys. Res. Commun., 315, 247-254.
[Brown 1999] Brown, G.R.; Hollinshead, D.M.; Stokes, E.S.; Clarke, D.S.; Eakin, M.A.; Foubister, A.J.; Glossop, S.C.; Griffiths, D.; Johnson, M.C.; McTaggart, F.; Mirrlees, D.J.; Smith, G.J.; Wood, R. Quinuclidine inhibitors of 2,3-oxidosqualene cyclase-lanosterol synthase: optimization from lipid profiles (1999), J. Med. Chem., 42, 1306-1311.
[Brown 2000] Brown, G.R.; Hollinshead, D.M.; Stokes, E.S.; Waterson, D.; Clarke, D.S.; Foubister, A.J.; Glossop, S.C.; McTaggart, F.; Mirrlees, D.J.; Smith, G.J.; Wood, R. A novel series of 4-piperidinopyridine and 4-piperidinopyrimidine inhibitors of 2,3-oxidosqualene cyclase-lanosterol synthase (2000), J. Med. Chem., 43, 4964-4972.
[Dehmlow 2003] Dehmlow, H.; Aebi, J.D.; Jolidon, S.; Ji, Y.H.; von der Mark, E.M.; Himber, J.; Morand, O.H. Synthesis and structure-activity studies of novel orally active non-terpenoic 2,3-oxidosqualene cyclase inhibitors (2003), J. Med. Chem., 46, 3354-3370.
[Venteclef 2005] Venteclef, N.; Guillard, R.; Issandou, M. The imidazoline-like drug S23515 affects lipid metabolism in hepatocyte by inhibiting the oxidosqualene: lanosterol cyclase activity (2005), Biochem. Pharmacol., 69, 1041-1048.
[Sakano 2005] Sakano, Y.; Mutsuga, M.; Tanaka, R.; Suganuma, H.; Inakuma, T.; Toyoda, M.; Goda, Y.; Shibuya, M.; Ebizuka, Y. Inhibition of human lanosterol synthase by the constituents of Colocasia esculenta (taro) (2005), Biol. Pharm. Bull., 28, 299-304.
[Tanaka 2005] Tanaka, R.; Sakano, Y.; Nagatsu, A.; Shibuya, M.; Ebizuka, Y.; Goda, Y. Synthesis of digalactosyl diacylglycerols and their structure-inhibitory activity on human lanosterol synthase (2005), Bioorg. Med. Chem. Lett., 15, 159-162.
[Wu 2004b] Wu, T.K.; Chang, C.H. Enzymatic formation of multiple triterpenes by mutation of tyrosine 510 of the oxidosqualene-lanosterol cyclase from Saccharomyces cerevisiae (2004), ChemBioChem, 5, 1712-1715.
[Oliaro-Bosso 2005] Oliaro-Bosso, S.; Schulz-Gasch, T.; Balliano, G.; Viola, F. Access of the substrate to the active site of yeast oxidosqualene cyclase: an inhibition and site-directed mutagenesis approach (2005), ChemBioChem, 6, 2221-2228.
[Mori 2006] Mori, M.; Li, G.; Abe, I.; Nakayama, J.; Guo, Z.; Sawashita, J.; Ugawa, T.; Nishizono, S.; Serikawa, T.; Higuchi, K.; Shumiya, S. Lanosterol synthase mutations cause cholesterol deficiency-associated cataracts in the Shumiya cataract rat (2006), J. Clin. Invest., 116, 395-404.
[Oliaro-Bosso 2004] Oliaro-Bosso, S.; Viola, F.; Matsuda, S.; Cravotto, G.; Tagliapietra, S.; Balliano, G. Umbelliferone aminoalkyl derivatives as inhibitors of oxidosqualene cyclases from Saccharomyces cerevisiae, Trypanosoma cruzi, and Pneumocystis carinii (2004), Lipids, 39, 1007-1012.
[Thoma 2004] Thoma, R.; Schulz-Gasch, T.; D'Arcy, B.; Benz, J.; Aebi, J.; Dehmlow, H.; Hennig, M.; Stihle, M.; Ruf, A. Insight into steroid scaffold formation from the structure of human oxidosqualene cyclase (2004), Nature, 432, 118-122.
[Lodeiro 2006] Lodeiro, S.; Wilson, W.K.; Shan, H.; Matsuda, S.P. A putative precursor of isomalabaricane triterpenoids from lanosterol synthase mutants (2006), Org. Lett., 8, 439-442.
[Huff 2005] Huff, M.W.; Telford, D.E. Lord of the rings--the mechanism for oxidosqualene:lanosterol cyclase becomes crystal clear (2005), Trends Pharmacol. Sci., 26, 335-340.
[Wu 2006a] Wu, T.K.; Liu, Y.T.; Chang, C.H.; Yu, M.T.; Wang, H.J. Site-saturated mutagenesis of histidine 234 of Saccharomyces cerevisiae oxidosqualene-lanosterol cyclase demonstrates dual functions in cyclization and rearrangement reactions (2006), J. Am. Chem. Soc., 128, 6414-6419.
[Suzuki 2006] Suzuki, M.; Xiang, T.; Ohyama, K.; Seki, H.; Saito, K.; Muranaka, T.; Hayashi, H.; Katsube, Y.; Kushiro, T.; Shibuya, M.; Ebizuka, Y. Lanosterol synthase in dicotyledonous plants (2006), Plant Cell Physiol., 47, 565-571.
[Teske 2008] Teske, B.; Taramino, S.; Bhuiyan, M.S.; Kumaraswami, N.S.; Randall, S.K.; Barbuch, R.; Eckstein, J.; Balliano, G.; Bard, M. Genetic analyses involving interactions between the ergosterol biosynthetic enzymes, lanosterol synthase (Erg7p) and 3-ketoreductase (Erg27p), in the yeast Saccharomyces cerevisiae (2008), Biochim. Biophys. Acta, 1781, 359-366.
[Fouchet 2008] Fouchet, M.H.; Donche, F.; Martin, C.; Bouillot, A.; Junot, C.; Boullay, A.B.; Potvain, F.; Magny, S.D.; Coste, H.; Walker, M.; Issandou, M.; Dodic, N. Design and evaluation of a novel series of 2,3-oxidosqualene cyclase inhibitors with low systemic exposure, relationship between pharmacokinetic properties and ocular toxicity (2008), Bioorg. Med. Chem., 16, 6218-6232.
[Wu 2008a] Wu, T.K.; Chang, C.H.; Liu, Y.T.; Wang, T.T. Saccharomyces cerevisiae oxidosqualene-lanosterol cyclase: a chemistry-biology interdisciplinary study of the proteins structure-function-reaction mechanism relationships (2008), Chem. Rec., 8, 302-325.
[Dang 2009] Dang, H.; Liu, Y.; Pang, W.; Wang, N.; Shyy, J.Y.; Zhu, Y. Suppression of 2,3-oxidosqualene cyclase by high-fat diet contributes to liver X receptor-alpha -mediated improvement of hepatic lipid profile (2009), J. Biol. Chem., 284, 6218-6226.
[Wu 2008b] Wu, T.K.; Wen, H.Y.; Chang, C.H.; Liu, Y.T. Protein plasticity: a single amino acid substitution in the Saccharomyces cerevisiae oxidosqualene-lanosterol cyclase generates protosta-13(17),24-dien-3beta-ol, a rearrangement product (2008), Org. Lett., 10, 2529-2532.
[Wu 2008c] Wu, T.K.; Wang, T.T.; Chang, C.H.; Liu, Y.T.; Shie, W.S. Importance of Saccharomyces cerevisiae oxidosqualene-lanosterol cyclase tyrosine 707 residue for chair-boat bicyclic ring formation and deprotonation reactions (2008), Org. Lett., 10, 4959-4962.
[Ohyama 2009] Ohyama, K.; Suzuki, M.; Kikuchi, J.; Saito, K.; Muranaka, T. Dual biosynthetic pathways to phytosterol via cycloartenol and lanosterol in Arabidopsis (2009), Proc. Natl. Acad. Sci. USA, 106, 725-730.
[Seiki 2009] Seiki, S.; Frishman, W.H. Pharmacologic inhibition of squalene synthase and other downstream enzymes of the cholesterol synthesis pathway: a new therapeutic approach to treatment of hypercholesterolemia (2009), Cardiol. Rev., 17, 70-76.
[Taramino 2010a] Taramino, S.; Valachovic, M.; Oliaro-Bosso, S.; Viola, F.; Teske, B.; Bard, M.; Balliano, G. Interactions of oxidosqualene cyclase (Erg7p) with 3-keto reductase (Erg27p) and other enzymes of sterol biosynthesis in yeast (2010), Biochim. Biophys. Acta, 1801, 156-162.
[Duniec-Dmuchowski 2009] Duniec-Dmuchowski, Z.; Fang, H.L.; Strom, S.C.; Ellis, E.; Runge-Morris, M.; Kocarek, T.A. Human pregnane X receptor activation and CYP3A4/CYP2B6 induction by 2,3-oxidosqualene:lanosterol cyclase inhibition (2009), Drug Metab. Dispos., 37, 900-908.
[Joffrion 2010] Joffrion, T.M.; Collins, M.S.; Sesterhenn, T.; Cushion, M.T. Functional characterization and localization of Pneumocystis carinii lanosterol synthase (2010), Eukaryot. Cell, 9, 107-115.
[Wu 2010] Wu, T.K.; Chang, C.H.; Wen, H.Y.; Liu, Y.T.; Li, W.H.; Wang, T.T.; Shie, W.S. Alteration of the substrates prefolded conformation and cyclization stereochemistry of oxidosqualene-lanosterol cyclase of Saccharomyces cerevisiae by substitution at phenylalanine 699 (2010), Org. Lett., 12, 500-503.
[Taramino 2010b] Taramino, S.; Teske, B.; Oliaro-Bosso, S.; Bard, M.; Balliano, G. Divergent interactions involving the oxidosqualene cyclase and the steroid-3-ketoreductase in the sterol biosynthetic pathway of mammals and yeasts (2010), Biochim. Biophys. Acta, 1801, 1232-1237.
[Kimura 2010] Kimura, M.; Kushiro, T.; Shibuya, M.; Ebizuka, Y.; Abe, I. Protostadienol synthase from Aspergillus fumigatus: functional conversion into lanosterol synthase (2010), Biochem. Biophys. Res. Commun., 391, 899-902.
[Shang 2010] Shang, C.H.; Shi, L.; Ren, A.; Qin, L.; Zhao, M.W. Molecular cloning, characterization, and differential expression of a lanosterol synthase gene from Ganoderma lucidum (2010), Biosci. Biotechnol. Biochem., 74, 974-978.
[Wu 2011] Wu, T.K.; Chang, Y.C.; Liu, Y.T.; Chang, C.H.; Wen, H.Y.; Li, W.H.; Shie, W.S. Mutation of isoleucine 705 of the oxidosqualene-lanosterol cyclase from Saccharomyces cerevisiae affects lanosterols C/D-ring cyclization and 17alpha/beta-exocyclic side chain stereochemistry (2011), Org. Biomol. Chem., 9, 1092-1097.
[Chang 2012] Chang, C.H.; Chen, Y.C.; Tseng, S.W.; Liu, Y.T.; Wen, H.Y.; Li, W.H.; Huang, C.Y.; Ko, C.Y.; Wang, T.T.; Wu, T.K. The cysteine 703 to isoleucine or histidine mutation of the oxidosqualene-lanosterol cyclase from Saccharomyces cerevisiae generates an iridal-type triterpenoid (2012), Biochimie, 94, 2376-2381.
[Hoshino 2012] Hoshino, T.; Chiba, A.; Abe, N. Lanosterol biosynthesis: the critical role of the methyl-29 group of 2,3-oxidosqualene for the correct folding of this substrate and for the construction of the five-membered D ring (2012), Chemistry, 18, 13108-13116.
[Tian 2012] Tian, B.X.; Eriksson, L.A. Catalytic mechanism and product specificity of oxidosqualene-lanosterol cyclase: a QM/MM study (2012), J. Phys. Chem. B, 116, 13857-13862.
[Chang 2013] Chang, C.H.; Wen, H.Y.; Shie, W.S.; Lu, C.T.; Li, M.E.; Liu, Y.T.; Li, W.H.; Wu, T.K. Protein engineering of oxidosqualene-lanosterol cyclase into triterpene monocyclase (2013), Org. Biomol. Chem., 11, 4214-4219.
[Liu 2012] Liu, Y.T.; Hu, T.C.; Chang, C.H.; Shie, W.S.; Wu, T.K. Protein engineering of Saccharomyces cerevisiae oxidosqualene-lanosterol cyclase into parkeol synthase (2012), Org. Lett., 14, 5222-5225.
[Kumar 2017] Kumar, A.; Fogelman, E.; Weissberg, M.; Tanami, Z.; Veilleux, R.E.; Ginzberg, I. Lanosterol synthase-like is involved with differential accumulation of steroidal glycoalkaloids in potato (2017), Planta, 246, 1189-1202 .
[Kang 2017] Kang, L.; Shen, X.; Yang, M.; Zhang, G.; Zhang, J.; Qin, B.; Yang, L.; Hu, N.; Guan, H. Distribution of lanosterol synthase and lanosterol in cornea, lens and retina tissue of rats (2017), Zhonghua Shiyan Yanke Zazhi, 35, 201-206 .